# 2-Methylquinolin-4-ol
KEGG compound C21873
Also called: 2-Methyl-4-hydroxyquinoline

Properties:
* Formula: C10H9NO
* Exact mass: 159.0684
* Mol weight: 159.18

Reactions:
* Anthraniloyl-CoA + 2 Malonyl-CoA <=> 2-Methylquinolin-4-ol + 3 CO2 + 3 CoA (R12049, EC 2.3.1.-)
* 2-Methylquinolin-4-ol + trans,trans-Farnesyl diphosphate <=> Aurachin D + Diphosphate (R12050, EC 2.5.1.-)

Pathways:
* Biosynthesis of various antibiotics (map00998)
* Metabolic pathways (map01100)
* Biosynthesis of secondary metabolites (map01110)

Modules:
* Aurachin biosynthesis, anthranilate => aurachin A (M00848)

Cross-references:
* CAS: 607-67-0
* PDB-CCD: VFH[PDBj]
